MIG1 (SGD:S000003003)
GO-CAM causal activity model. Organism: Saccharomyces cerevisiae S288C.

Annotated activities:
- MIG1 has DNA-binding transcription repressor activity, RNA polymerase II-specific [genetic interaction: PMID 7724528]
- MIG1 has RNA polymerase II cis-regulatory region sequence-specific DNA binding [direct assay: PMID 12239282]
- MIG1 acts in negative regulation of transcription by RNA polymerase II (input ENA1) [genetic interaction: PMID 9858577]
- MIG1 acts in positive regulation of transcription by RNA polymerase II [mutant phenotype: PMID 9832517]
- MIG1 acts in positive regulation of filamentous growth of a population of unicellular organisms in response to starvation [genetic interaction: PMID 22904036]
- MIG1 has sequence-specific DNA binding [high throughput direct assay: PMID 19111667]
- MIG1 has zinc ion binding [automatically integrated combinatorial: PMID 30358795]
Other statements:
- MIG1 (located in cytoplasm) [direct assay: PMID 17237508]
- MIG1 (located in nuclear envelope lumen) [direct assay: PMID 17237508]
- MIG1 (located in nucleus) [direct assay: PMID 17237508]